Pathway: L-valine biosynthesis
Organism: Novosphingobium aromaticivorans (strain ATCC 700278 / DSM 12444 / CCUG 56034 / CIP 105152 / NBRC 16084 / F199)

Class: Amino-acid biosynthesis

Sub-pathway: L-valine from pyruvate
Step 2 of 4: Ketol-acid reductoisomerase (NADP(+)), gene ilvC (Saro_2263), UniProt Q2G623, EC 1.1.1.86
  (2R)-2,3-dihydroxy-3-methylbutanoate + NADP(+) = (2S)-2-acetolactate + NADPH + H(+) [RHEA:22068]
  (2R,3R)-2,3-dihydroxy-3-methylpentanoate + NADP(+) = (S)-2-ethyl-2-hydroxy-3-oxobutanoate + NADPH + H(+) [RHEA:13493]
  Cofactors: Mg(2+)
  Function: Involved in the biosynthesis of branched-chain amino acids (BCAA). Catalyzes an alkyl-migration followed by a ketol-acid reduction of (S)-2-acetolactate (S2AL) to yield (R)-2,3-dihydroxy-isovalerate. In the isomerase reaction, S2AL is rearranged via a Mg-dependent methyl migration to produce 3-hydroxy-3-methyl-2-ketobutyrate (HMKB). In the reductase reaction, this 2-ketoacid undergoes a metal-dependent reduction by NADPH to yield (R)-2,3-dihydroxy-isovalerate.
  Evidence for the pathway: by sequence model
Step 3 of 4: Dihydroxy-acid dehydratase, gene ilvD (Saro_1784), UniProt Q2G7E9, EC 4.2.1.9
  (2R)-2,3-dihydroxy-3-methylbutanoate => 3-methyl-2-oxobutanoate + H2O [RHEA:24809]
  (2R,3R)-2,3-dihydroxy-3-methylpentanoate => (S)-3-methyl-2-oxopentanoate + H2O [RHEA:27694]
  Cofactors: [2Fe-2S] cluster, Mg(2+)
  Function: Functions in the biosynthesis of branched-chain amino acids. Catalyzes the dehydration of (2R,3R)-2,3-dihydroxy-3-methylpentanoate (2,3-dihydroxy-3-methylvalerate) into 2-oxo-3-methylpentanoate (2-oxo-3-methylvalerate) and of (2R)-2,3-dihydroxy-3-methylbutanoate (2,3-dihydroxyisovalerate) into 2-oxo-3-methylbutanoate (2-oxoisovalerate), the penultimate precursor to L-isoleucine and L-valine, respectively.
  Evidence for the pathway: by sequence model
